Regulated operon: drm-punA
Species: Bacillus subtilis 168
Database: DBTBS 4.1

Genes
Genes Synonyms Direction Genome position Function COG ID
drm yqkN - 2447246..2448430 COG1015G
punA pnp, yqkO, yqkO - 2445607..2446422 purine nucleoside phosphorylase
punA-BAC punA-STR pnpA-BAC pnpA-STA pnpA-STR  

Operon evidence: Northern blotting (2.1 kb transcript); transcriptional fusions
Reference: Schuch R, et al. (1999), Wu JJ, et al. (1992)
Comments: Northern blotting results in BSORF show a drm-punA, a ripX-drm-punA, and a fur-ripX-drm-punA transcript. Wu et al. consider a monocistronic punA transcript.

Promoters

Binding factor Regulation Location Absolute position Binding seq.(cis-element) Experimental evidence
SigA Promoter -42:+17 2448467..2448525 AATACATTGTCAACGGGAATGAAAACGGTTTATACTTGAGTTGTCAGACCTCTTAGCGA Schuch R, et al. (1999): PE
SigA Promoter -41:+6 2448449..2448495 TATACTTGAGTTGTCAGACCTCTTAGCGATACAATAGACGTATAGAA Schuch R, et al. (1999): PE

Terminator

Terminator sequence Absolute position Position from stop codon Free energy [kcal/mol] Downstream of
CAAAAGACAGCTGTGTCTGATATCACACAGCTGTCTTTTTTTATGCCCAA
     >>>>>>>>>>>        <<<<<<<<<<<
2446364..2446393
-786..-757
-20.2
punA
